Relations of Homo sapiens STYX in Comparative Toxicogenomics Database, through Pathway Commons
This database curates links between chemicals and genes. Its gene-to-gene pairs are inferred by rule, often only because both genes are linked to the same chemical, so the cited papers may not show a direct effect.

STYX has its expression controlled by INS [PMID 28628672]; NOG [PMID 27188386].
STYX is affected by 2,3,7,8-tetrachlorodibenzodioxine [PMID 20106945, 21632981, 33387578]; 3-isobutyl-1-methyl-7H-xanthine [PMID 28628672]; Arsenic Trioxide [PMID 20458559]; Lactic Acid [PMID 30851411]; all-trans-retinoic acid [PMID 21934132]; aristolochic acid A [PMID 33212167]; benzo[a]pyrene [PMID 21632981]; bisphenol F [PMID 28628672]; cisplatin [PMID 16803524]; copper(II) sulfate [PMID 19549813]; cyclosporin A [PMID 20106945, 21632981, 25562108]; dexamethasone [PMID 28628672]; dorsomorphin [PMID 27188386]; folic acid [PMID 21867686, 25629700]; hydralazine [PMID 17183730]; indometacin [PMID 28628672]; methyl methanesulfonate [PMID 23649840, 26011545]; methylmercury chloride [PMID 26272509, 28001369]; perfluorooctane-1-sulfonic acid [PMID 27153767]; phenylmercury acetate [PMID 26272509, 27188386]; quercetin [PMID 21632981]; thimerosal [PMID 27188386]; trichostatin A [PMID 24935251, 26272509, 27188386, 28542535]; valproic acid [PMID 17183730]; vorinostat [PMID 27188386].